SEED subsystem: Quorum Sensing: Autoinducer-2 Synthesis

Functional roles, each with the reactions it catalyses.

S-adenosylmethionine synthetase (EC 2.5.1.6)
  rxn00126: H2O + ATP + L-Methionine => Phosphate + PPi + S-Adenosyl-L-methionine

Class: Virulence > Quorum sensing and biofilm formation